PCDHA2: pathway-derived functional interactions
Reactome functional interaction network. Organism: Homo sapiens.

PCDHA2 is acted on by [catalysis, same complex, shared input] CTNNB1.
PCDHA2 is functionally linked, without direction, to [same complex, shared input] ACTA1, ACTA2, ACTB, ACTBL2, ACTC1, ACTG1, ACTG2, CTNNA2.
PCDHA2 is functionally linked, without direction, to [same complex] CTNNA1, CTNNA3, CTNNAL1.
PCDHA2 is functionally linked, without direction, to [shared input] CDH1, CDH10, CDH11, CDH12, CDH13, CDH15, CDH16, CDH17, CDH18, CDH19, CDH20, CDH22, CDH23, CDH24, CDH3, CDH4, CDH5, CDH6, CDH7, CDH8, CDH9, CDHR1, CDHR2, CELSR1, CELSR2, CELSR3, DCHS1, FAT1, FAT2, PCDH1, PCDH10, PCDH11X, PCDH11Y, PCDH12, PCDH15, PCDH20, PCDH7, PCDH8, PCDH9, PCDHA1, PCDHA10, PCDHA11, PCDHA12, PCDHA13, PCDHA3, PCDHA4, PCDHA5, PCDHA6, PCDHA7, PCDHA8, PCDHA9, PCDHAC1, PCDHAC2, PCDHB1, PCDHB10, PCDHB11, PCDHB12, PCDHB13, PCDHB14, PCDHB15, PCDHB16, PCDHB2, PCDHB3, PCDHB4, PCDHB5, PCDHB6, PCDHB7, PCDHB8, PCDHGA1, PCDHGA10, PCDHGA11, PCDHGA12, PCDHGA2, PCDHGA3, PCDHGA5, PCDHGA6, PCDHGA7, PCDHGA8, PCDHGB1, PCDHGB2, PCDHGB4, PCDHGB6, PCDHGB7, PCDHGC3, PCDHGC4, PCDHGC5.